# CCL18
Organism: Homo sapiens
Identifier: P55774
Protein name: C-C motif chemokine 18

Regulation collected from pathway and interaction resources:
Signalling regulators without a cited paper, each acts on CCL18: TRIM24 [PhosphoPoint]
FOXP3 (Forkhead box protein P3) regulates transcription of CCL18 [HTRIdb; PMID 20554955]
Binding partners, no direction known: CRMP1 [HPRD, InnateDB, SPIKE; PMID 16169070]; EEF1A1 [HPRD, InnateDB, SPIKE; PMID 16169070]; TLE1 [HPRD, InnateDB, SPIKE; PMID 16169070]; TP53 [HPRD, InnateDB, SPIKE; PMID 16169070, 16713569]; UNC119 [HPRD, InnateDB, SPIKE; PMID 16169070]

Intercellular roles and location: extracellular, ligand, secreted